Candidate Homo sapiens genes, from OCR of the figure and alias matching: WNT1, WNT2, WNT2B, WNT3, WNT3A, WNT4, WNT6, WNT7A, WNT7B, WNT8A, WNT8B, WNT9A, WNT9B, WNT10A, WNT10B, WNT11, WNT16, WNT5A, WNT5B, TP53, TP63, TP73, BRCA2, FANCD2, PSEN1, LRP6, MAPT

Caption: DeregulatedWntsignalling in a pathological cascade linked to neurodegeneration. Both FAD mutations and genetic variants linked to SAD have been demonstrated to deregulate Wntsignalling by both direct and indirect pathways, such as Ab toxicity. The red-hued pathway reflects Wntdown regulation as a secondary effect of abnormally stimulated cell cycle events by an ab, which results in programmed cell death. The possible overactivation of Wntsignalling and its repercussions as a result of FADPSEN mutations are depicted in blue. The potential mechanism that connects tau hyperphosphorylation and related neurodegeneration to the attenuation of the Wnt signal is shown in grey.Other interactions that cause a departure from the typical Wnt/b-catenin signal are shown in black. When a pathway is denoted by a question mark, it means that the relationship between the two is either unclear or that there are conflicting findings regarding the interaction: Li+ , lithium; NFTs, neurofibrillary tangles().
Paper: Current biomarkers and treatment strategies in Alzheimer disease: An overview and future perspectives. Ritesh P. Bhole, et al. IBRO Neurosci Rep. 2024 Jun;16:8-42. PMC10758887, F17
Pathway figure: Current biomarkers and treatment strategies in Alzheimer disease: An overview and future perspectives
